Relations of Homo sapiens MIR1537 in Comparative Toxicogenomics Database, through Pathway Commons

MIR1537 is affected by 2,2',5,5'-tetrachlorobiphenyl [PMID 26252056]; Carbon [PMID 26068961]; Lactic Acid [PMID 30851411]; cadmium atom [PMID 26252056]; sodium arsenite [PMID 34032870].